Organism: Staphylococcus aureus subsp. aureus USA300_TCH1516
Source: Abasy Atlas

Targets (5):
- USA300HOU_1099, alpha-hemolysin
- Sauraur_010100001858, beta-hemolysin
- Sauraur_010100004132, alpha-hemolysin
- Sauraur_010100006761, coagulase precursor
- USA300HOU_0238, staphylocoagulase precursor

Regulon: USA300HOU_nc0020 regulon
